KSHV interferon regulatory factor-like protein 4
KEGG ortholog K21858
Symbol: vIRF4, K10

## Pathways
Viral carcinogenesis (map05203)

## Functional classification
KEGG Orthology (KO) > Brite Hierarchies > Viral protein families > Viral proteins
Viral proteins > dsDNA viruses > Kaposi's sarcoma-associated herpesvirus (Human herpesvirus 8)

## References
Lee HR et al. Kaposi's sarcoma-associated herpesvirus viral interferon regulatory factor 4 (vIRF4) targets expression of cellular IRF4 and the Myc gene to facilitate lytic replication. J Virol 88:2183-94 (2014) PMID:24335298
